EC 1.1.1.14: L-iditol 2-dehydrogenase (BRENDA) (part 4 of 4)

Thermal stability:
- 18 °C (50% loss of activity after 40 min, alpha-crystallin protects fully against activity loss); Bos taurus [Marini 2000]
- 20 °C (30% loss of activity after 3 days, 70% loss of activity after 6 days, 100% loss of activity after 10 days); Equus caballus [Bailey 1981]
- 20 °C (50% loss of activity after 32 hours); Pseudomonas sp. [Schneider 1991]
- 21 °C (50% loss of activity after 2 days, non-purified enzyme in serum); Homo sapiens [Gerlach 1974]
- 22 °C (5 h, stable); Rattus norvegicus [Leissing 1982, Leissing 1978]
- 30 °C (50% loss of activity after 6 hours); Pseudomonas sp. [Schneider 1991]
- 30 °C (50% loss of activity after 8 days in presence of 30% sucrose); Cereibacter sphaeroides [Schauder 1995]
- 35 °C (stable up to); Gluconobacter oxydans [Sugisawa 2002]
- 4 °C (50% loss of activity after 4 days); Pseudomonas sp. [Schneider 1991]
- 40 °C (30 min, stable); Priestia megaterium, Gluconobacter oxydans [Takayuki 1999, Adachi 1999]
- 40 °C (50% loss of activity after 18 hours in presence of 30% sucrose); Cereibacter sphaeroides [Schauder 1995]
- 40 °C (50% loss of activity after 5 min); Pseudomonas sp. [Schneider 1991]
- 40 °C (loss of 20% activity); Gluconobacter oxydans [Sugisawa 2002]
- 45 °C (50% loss of activity after 20 min, alpha-crystallin protects fully against activity loss); Bos taurus [Marini 2000]
- 48.3 °C (1 h, 50% residual activity, wild-type); Deinococcus geothermalis [Wulf 2012]
- 50 °C (5% loss of activity after 30 min); Priestia megaterium [Takayuki 1999]
- 50 °C (50% loss of activity after 1 min); Pseudomonas sp. [Schneider 1991]
- 50 °C (50% loss of activity after 2 min in presence of 30% sucrose); Cereibacter sphaeroides [Schauder 1995]
- 50 °C (denaturation after 5 min); Gluconobacter oxydans [Adachi 1999]
- 50 °C (loss of 70% activity); Gluconobacter oxydans [Sugisawa 2002]
- 50 °C (purified recombinant His-tagged enzyme, inactivation within 2 h); Gluconobacter oxydans [Cui 2017]
- 55 °C (50% loss of activity after 10 min, alpha-crystallin protects fully against activity loss); Bos taurus [Marini 2000]
- 55.3 °C (1 h, 50% residual activity, substrate-binding loop chimera); Deinococcus geothermalis [Wulf 2012]
- 60 °C (10 min, 65% loss of activity); Rattus norvegicus [Leissing 1982, Leissing 1978]
- 60 °C (50% loss of activity after 5 min, alpha-crystallin reduces activity loss by 50%); Bos taurus [Marini 2000]
- 60 °C (loss of 90% activity); Gluconobacter oxydans [Sugisawa 2002]

Stability:
- 0.1 mg/ml bovine serum albumin stabilizes at -20°C; Rattus norvegicus [Leissing 1978]
- 0.1 mg/ml bovine serum albumin stabilizes at 4°C; Rattus norvegicus [Leissing 1982]
- 0.1 mg/ml bovine serum albumin stabilizes at room temperature; Rattus norvegicus [Leissing 1978]
- 1 mM dithiothreitol reduces stability; Cereibacter sphaeroides [Schauder 1995]
- 278 mM maltose stabilizes at 4°C; Rattus norvegicus [Leissing 1982]
- 30% sucrose stabilizes; Pseudomonas sp., Cereibacter sphaeroides [Schneider 1991, Schauder 1995]
- 6.8 M glycerol stabilizes at 4°C; Rattus norvegicus [Leissing 1982]
- alpha-crystallin stabilizes; Bos taurus [Marini 2000]
- bovine serum albumin stabilizes; Bos taurus [Marini 2000]
- bovine serum albumin stabilizes at 4°C; Rattus norvegicus [Rehg 1977]
- complete renaturation, alpha-crystallin has the ability to elicit protein refolding. This action of alpha-crystallin appears not to be dependent on ATP as energy donor, but essentially associated with intrinsic structural features of this chaperone molecule; Bos taurus [Marini 2005]
- dithioerythritol protects at 1 mM, inhibits at 100 mM; Ovis aries [Jeffery 1981]
- dithiothreitol protects at 1 mM at 4°C; Ovis aries [Jeffery 1981]
- freezing to -20°C, loss of activity; Ovis aries [Jeffery 1981]
- freezing, loss of activity; Bos taurus [Marini 1997]
- Triton X-100, 1%, and D-sorbitol stabilize the enzyme during solubilization and purification, while n-octyl-beta-D-glucopyranoside does not; Gluconobacter oxydans [Sugisawa 2002]

Storage:
- -18°C, 2 days, non-purified enzyme in serum; Homo sapiens [Gerlach 1974]
- -20°C, 70% loss of activity after 1 week, 0.1 mg/ml bovine serum albumin stabilizes; Rattus norvegicus [Leissing 1982, Leissing 1978]
- -20°C, purified recombinant enzyme, 3d, almost complete loss of activity; Gluconobacter oxydans [Shibata 2000]
- -20°C, stable for 4 months; Equus caballus [Bailey 1981]
- -60°C, 5 mM 2-mercaptoethanol, several months; Scheffersomyces stipitis [Rizzi 1989a]
- -85°C, good preservation; Rattus norvegicus [Rehg 1977]
- 4°C several days; Gluconobacter oxydans [Adachi 1999]
- 4°C, 2 mM dithiothreitol, 0.1 mM NADH, 15 days; Bos taurus [Marini 1997]
- 4°C, 20 mM potassium phosphate buffer, pH 7.0, 3 months; Cereibacter sphaeroides [Schauder 1995]
- immobilized enzyme loses 20% of activity after 10 days at room temperature; Ovis aries [Jeffery 1981]

Organic solvents:
- DMSO is selected as the co-solvent, it does not affect the activity at up 30% v/v, but is inhibitory above; Gluconobacter oxydans [Cui 2017]

Crystal structure:
- purified enzyme alone, and in complex with NAD+, or with NADH and inhibitor SDI-158, X-ray diffraction structure determination and analysis at 1.9-2.0 A resolution, modelling; Homo sapiens [Pauly 2003]
- purified recombinant enyme, hanging drop vapour diffusion method, 22°C, enzyme is complexed with cofactor NAD+ in a molar ratio 1:6, 0.0025 ml protein solution mixed with 0.002 ml well solution containing 0.1 M Tris, pH 8.6, 0.2 M sodium acetate, 10% PEG 3350, and with 0.0005 ml 30% v/v 2-methyl-2,4-pentanediol, 1 week, X-ray diffraction structure determination and analysis at 2.75 A resolution; Homo sapiens [Darmanin 2003]
- sitting drop vapour-diffusion method. Sorbitol dehydrogenase is crystallized in the absence of the cofactor NAD(H) and its structure is determined to 2.4 A resolution using molecular replacement; Cereibacter sphaeroides [Philippsen 2005]

Cloning:
- DNA and amino acid sequence determination and analysis, co-expression with gene sldB in Escherichia coli strain JM109, sldB and PQQ are required for recombinant activity in Escherichia coli, co-expression of sldB is also required for enzyme activity in vivo; Gluconobacter oxydans [Hoshino 2003]
- electrophoretic karyotyping and array-based comparative genomic hybridization (array-CGH), comparison of four different species derived from the Saccharomyces sensu stricto complex of 22 distillery strains, overview. The genomic diversity is mainly revealed within subtelomeric regions and the losses and/or gains of fragments of chromosomes I, III, VI and IX are the most frequently observed. Statistically significant differences in the gene copy number are documented in six functional gene categories: 1. telomere maintenance via recombination, DNA helicase activity or DNA binding, 2. maltose metabolism process, glucose transmembrane transporter activity, 3. asparagine catabolism, cellular response to nitrogen starvation, localized in cell wall-bounded periplasmic space, 4. siderophore transport, 5. response to copper ion, cadmium ion binding and 6. L-iditol 2-dehydrogenase activity. Distillery yeasts are diploid. Gene ontology overrepresentation profiles are species-specific; Saccharomyces bayanus, Saccharomyces paradoxus, Saccharomyces kudriavzevii, Saccharomyces cerevisiae [Deregowska 2015]
- expressed in Pseudomonas putida strain IFO3738 fused to 6 x His-tag; Gluconobacter oxydans [Shibata 2000]
- expression in Escherichia coli; Candida sp. HA 167, Deinococcus geothermalis [Klimacek 2007, Wulf 2012]
- expression in Escherichia coli strain BL21; Homo sapiens [Darmanin 2003]
- expression of wild-type and mutant enzymes in Escherichia coli; Gluconobacter oxydans [Shinjoh 2002]
- gene GoSCR, recombinant expression of His-tagged enzyme GoSCR in Escherichia coli strain BL21 (DE3), coexpression with 2,3-butanediol dehydrogenase (BDHA) from Bacillus subtilis for asymmetric reduction of 2-hydroxyacetophenone (2-HAP) to (R)-1-phenyl-1,2-ethanediol ((R)-PED) or (S)-1-phenyl-1,2-ethanediol ((S)-PED); Gluconobacter oxydans [Cui 2017]
- gene MdSDH5, DNA and amino acid sequence determination and analysis, transient expression of MdSDH5-GFP and MdSDH6-GFP in the mesophyll protoplast of Arabidopsis thaliana; Malus domestica [Wang 2009]
- gene MdSDH6, DNA and amino acid sequence determination and analysis, phylogenetic tree, transient expression of MdSDH5-GFP and MdSDH6-GFP in the mesophyll protoplast of Arabidopsis thaliana; Malus domestica [Wang 2009]
- gene SDh, DNA and amino acid sequence determination and analysis, isolation, characterization and evaluation of the Pichia pastoris sorbitol dehydrogenase promoter for expression of heterologous proteins, recombinant expression of several different enzymes using the SDH promoter, overview; Komagataella pastoris [Periyasamy 2013]
- molecular karyotyping reveals the diversity of chromosome patterns, four strains with the most accented genetic variabilities are selected and subjected to genome-wide array-based comparativ genomic hybridization (array-CGH) analysis. The differences in the gene copy number are found in five functional gene categories: (1) maltose metabolism and transport, (2) response to toxin, (3) siderophore transport, (4) cellular aldehyde metabolic process, and (5) L-iditol 2-dehydrogenase activity. Genomic stability and nucleolus state are affected in Saflager W-34/70 strain; Saccharomyces cerevisiae [Adamczyk 2016]
- multiple genes, DNA sequence determination and analysis, a cDNA is expressed in Escherichia coli; Malus domestica [Nosarszewski 2004]

Purification:
- by solubilization with Triton X-100, DEAE-cellulose and -Sepharose, hydroxylapatite, and size exclusion chromatography, efficiency of different solubilization methods, overview; Gluconobacter oxydans [Sugisawa 2002]
- cobalt-based resin affinity chromatography; Gluconobacter oxydans [Shibata 2000]
- further purification from commercial preparation; Ovis aries [Jeffery 1981]
- partial; Rattus norvegicus [Rehg 1977]
- recombinant from Escherichia coli by ammonium sulfate precipitation, anion-exchange and dye affinity cromatography, 23fold; Homo sapiens [Darmanin 2003]
- recombinant His-tagged GoSCR from Escherichia coli strain BL21 (DE3) by nickel affinity chromatography and dialysis; Gluconobacter oxydans [Cui 2017]

Application:
- agriculture (L-iditol 2-dehydrogenase is less abundant in fruit treated with a ratio of red and blue light of 3:1 than in control fruit. With the exception of xylose isomerase and L-iditol 2-dehydrogenase, genes exhibit very similar expression patterns between their mRNA and protein levels upon treatment with different light quality combinations); Solanum lycopersicum [Dong 2019]
- medicine (target for inhibitor design); Mammalia [El-Kabbani 2004]
- medicine (target for inhibitor design in hyperglycaemia and diabetes mellitus treatment); Homo sapiens [El-Kabbani 2004]
- synthesis (L-sorbose is an important intermediate in the industrial vitamin C production process); Gluconobacter oxydans [Hoshino 2003]
- synthesis (two co-expressed enantiocomplementary carbonyl reductases, BDHA (2,3-butanediol dehydrogenase from Bacillus subtilis) and GoSCR (polyol dehydrogenase from Gluconobacter oxydans) are used for asymmetric reduction of 2-hydroxyacetophenone (2-HAP) to (R)-1-phenyl-1,2-ethanediol ((R)-PED) or (S)-1-phenyl-1,2-ethanediol ((S)-PED) with excellent stereochemical selectivity and coupled with cofactor regeneration by GDH. Enantiomerically pure (R)-1-phenyl-1,2-ethanediol ((R)-PED) can be used as a building block for the preparation of (R)-norfluoxetine, (R)-fluoxetine, and beta-lactam antibiotics); Gluconobacter oxydans [Cui 2017]

Names used:
- cf. EC 1.1.1.76; Gluconobacter oxydans [Cui 2017]
- enzyme belongs to the family of medium-chain dehydrogenase/reductase proteins; Homo sapiens, Rattus norvegicus, Ovis aries, Mammalia [El-Kabbani 2004]
- ADH; Homo sapiens [Landau 2010]
- D-sorbitol dehydrogenase; Gluconobacter oxydans [Hoshino 2003, Shinjoh 2002, Sugisawa 2002, Shibata 2000]
- Dgeo_2865; Deinococcus geothermalis [Wulf 2012]
- GoSCR; Gluconobacter oxydans [Cui 2017]
- LeSDH; Solanum lycopersicum [Ohta 2005]
- MdSDH5; Malus domestica [Wang 2009]
- NAD+-dependent sorbitol dehydrogenase; Malus domestica [Wang 2009]
- NAD-dependent polyol dehydrogenase; Gluconobacter sp. [Parmentier 2003]
- NAD-SDH; Malus domestica [Wang 2009]
- PDH-11300; Deinococcus geothermalis [Wulf 2012]
- polyol dehydrogenase; Gluconobacter oxydans, Deinococcus geothermalis [Shinjoh 2002, Wulf 2012, Cui 2017]
- SDH; Homo sapiens, Rattus norvegicus, Ovis aries, Mammalia, Malus domestica, Bos taurus, Mus musculus, Gluconobacter oxydans, Komagataella pastoris, Solanum lycopersicum [Darmanin 2003, El-Kabbani 2004, Nosarszewski 2004, Pauly 2003, Marini 2005, Lanaspa 2009, Selvaraj 2016, Periyasamy 2013, Dong 2019]
- SldA; Gluconobacter oxydans [Shinjoh 2002]
- SLDH; Gluconobacter oxydans [Hoshino 2003, Shibata 2000]
- SOR; Saccharomyces cerevisiae [Adamczyk 2016]
- Sor1; Saccharomyces cerevisiae [Deregowska 2015]
- Sor2; Saccharomyces cerevisiae [Adamczyk 2016, Deregowska 2015]
- sorbitol dehydrogenase; Homo sapiens, Rattus norvegicus, Ovis aries, Mammalia, Gluconobacter sp., Malus domestica, Mus musculus, Komagataella pastoris [Darmanin 2003, El-Kabbani 2004, Parmentier 2003, Nosarszewski 2004, Pauly 2003, Cao 2009, Lanaspa 2009, Landau 2010, Periyasamy 2013]
- sorbitol dehydrogenase 1; Saccharomyces cerevisiae [Adamczyk 2016, Deregowska 2015]
- sorbitol dehydrogenase 2; Saccharomyces cerevisiae [Adamczyk 2016, Deregowska 2015]
- sorbitol related enzyme; Solanum lycopersicum [Dong 2019]
- SORD; Mus musculus, Solanum lycopersicum [Cao 2009, Dong 2019]

References:
[Leissing 1982] Leissing, N.; McGuinness, E.T. Sorbitol dehydrogenase from rat liver (1982), Methods Enzymol., 89, 135-140.
[Jeffery 1981] Jeffery, J.; Cummins, L.; Carlquist, M.; Jörnvall, H. Properties of sorbitol dehydrogenase and characterization of a reactive cysteine residue reveal unexpected similarities to alcohol dehydrogenases (1981), Eur. J. Biochem., 120, 229-234.
[Leissing 1978] Leissing, N.; Mc Guinness, E.T. Rapid affinity purification and properties of rat liver sorbitol dehydrogenase (1978), Biochim. Biophys. Acta, 524, 254-261.
[Gerlach 1974] Gerlach, U.; Hiby, W. Sorbit-Dehydrogenase (1974), Methods Enzym. Anal. , 3rd Ed. (Bergmeyer, H. U. , ed. ), 1, 601-606.
[Rehg 1977] Rehg, J.E.; Torack, R.M. Partial purification and characterization of sorbitol dehydrogenase from rat brain (1977), J. Neurochem., 28, 655-660.
[Bailey 1981] Bailey, J.P.; Renz, C.; McGuinness, E.T. Sorbitol dehydrogenase from horse liver: Purification, characterization and comparative properties (1981), Comp. Biochem. Physiol. B, 69, 909-914.
[Rizzi 1989a] Rizzi, M.; Harwart, K.; Erlemann, P.; Bui-Thanh, N.A.; Dellweg, H. Purification and properties of the NAD+-xylitol-dehydrogenase from the yeast Pichia stipitis (1989), J. Ferment. Bioeng., 67, 20-24.
[Schneider 1991] Schneider, K.H.; Giffhorn, F. Sorbitol dehydrogenase from Pseudomonas sp.: Purification, characterization and application to quantitative determination of sorbitol (1991), Enzyme Microb. Technol., 13, 332-337.
[Schauder 1995] Schauder, S.; Schneider, K.H.; Giffhorn, F. Polyol metabolism of Rhodobacter sphaeroides: biochemical characterization of a short-chain sorbitol dehydrogenase (1995), Microbiology, 141, 1857-1863.
[Marini 1997] Marini, I.; Bucchioni, L.; Borella, P.; Del Corso, A.; Mura, U. Sorbitol dehydrogenase from bovine lens: purification and properties (1997), Arch. Biochem. Biophys., 340, 383-391.
[Takayuki 1999] Takayuki, U. Purification and properties of NAD+-dependent sorbitol dehydrogenase from Bacillus fructosus (1999), Biosci. Biotechnol. Biochem., 63, 573-574.
[Adachi 1999] Adachi, O.; Toyama, H.; Theeragool, G.; Lotong, N.; Matsushita, K. Crystallization and properties of NAD-dependent D-sorbitol dehydrogenase from Gluconobacter suboxydans IFO 3257 (1999), Biosci. Biotechnol. Biochem., 63, 1589-1595.
[Marini 2000] Marini, I.; Moschini, R.; Del Corso, A.; Mura, U. Complete protection by alpha-crystallin of lens sorbitol dehydrogenase undergoing thermal stress (2000), J. Biol. Chem., 275, 32559-32565.
[Darmanin 2003] Darmanin, C.; Iwata, T.; Carper, D.A.; Sparrow, L.G.; Chung, R.P.; El-Kabbani, O. Expression, purification and preliminary crystallographic analysis of human sorbitol dehydrogenase (2003), Acta Crystallogr. Sect. D, 59, 558-560.
[Hoshino 2003] Hoshino, T.; Sugisawa, T.; Shinjoh, M.; Tomiyama, N.; Miyazaki, T. Membrane-bound D-sorbitol dehydrogenase of Gluconobacter suboxydans IFO 3255 - enzymatic and genetic characterization (2003), Biochim. Biophys. Acta, 1647, 278-288.
[Shinjoh 2002] Shinjoh, M.; Tomiyama, N.; Miyazaki, T.; Hoshino, T. Main polyol dehydrogenase of Gluconobacter suboxydans IFO 3255, membrane-bound D-sorbitol dehydrogenase, that needs product of upstream gene, sldB, for activity (2002), Biosci. Biotechnol. Biochem., 66, 2314-2322.
[Sugisawa 2002] Sugisawa, T.; Hoshino, T. Purification and properties of membrane-bound D-sorbitol dehydrogenase from Gluconobacter suboxydans IFO 3255 (2002), Biosci. Biotechnol. Biochem., 66, 57-64.
[El-Kabbani 2004] El-Kabbani, O.; Darmanin, C.; Chung, R.P. Sorbitol dehydrogenase: structure, function and ligand design (2004), Curr. Med. Chem., 11, 465-476.
[Parmentier 2003] Parmentier, S.; Arnaut, F.; Vandamme, E.J. Gluconobacter NAD-dependent polyol dehydrogenase catalyzed production of D-sorbitol and D-mannitol with coenzyme regeneration (2003), Meded. - Fac. Landbouwkd. Toegepaste Biol. Wet., 68, 215-218.
[Nosarszewski 2004] Nosarszewski, M.; Clements, A.M.; Downie, A.B.; Archbold, D.D. Sorbitol dehydrogenase expression and activity during apple fruit set and early development (2004), Physiol. Plant., 121, 391-398.
[Pauly 2003] Pauly, T.A.; Ekstrom, J.L.; Beebe, D.A.; Chrunyk, B.; Cunningham, D.; Griffor, M.; Kamath, A.; Lee, S.E.; Madura, R.; McGuire, D.; Subashi, T.; Wasilko, D.; Watts, P.; Mylari, B.L.; Oates, P.J.; Adams, P.D.; Rath, V.L. X-ray crystallographic and kinetic studies of human sorbitol dehydrogenase (2003), Structure, 11, 1071-1085.
[Philippsen 2005] Philippsen, A.; Schirmer, T.; Stein, M.A.; Giffhorn, F.; Stetefeld, J. Structure of zinc-independent sorbitol dehydrogenase from Rhodobacter sphaeroides at 2.4 A resolution (2005), Acta Crystallogr. Sect. D, D61, 374-379.
[Marini 2005] Marini, I.; Moschini, R.; Del Corso, A.; Mura, U. alpha-Crystallin: an ATP-independent complete molecular chaperone toward sorbitol dehydrogenase (2005), Cell. Mol. Life Sci., 62, 599-605.
[Ohta 2005] Ohta, K.; Moriguchi, R.; Kanahama, K.; Yamaki, S.; Kanayama, Y. Molecular evidence of sorbitol dehydrogenase in tomato, a non-Rosaceae plant (2005), Phytochemistry, 66, 2822-2828.
[Shibata 2000] Shibata, T.; Ichikawa, C.; Matsuura, M.; Takata, Y.; Noguchi, Y.; Saito, Y.; Yamashita, M. Cloning of a gene for D-sorbitol dehydrogenase from Gluconobacter oxydans G624 and expression of the gene in Pseudomonas putida IFO3738 (2000), J. Biosci. Bioeng., 89, 463-468.
[Klimacek 2007] Klimacek, M.; Hellmer, H.; Nidetzky, B. Catalytic mechanism of Zn2+-dependent polyol dehydrogenases: kinetic comparison of sheep liver sorbitol dehydrogenase with wild-type and Glu154-Cys forms of yeast xylitol dehydrogenase (2007), Biochem. J., 404, 421-429.
[Cao 2009] Cao, W.; Aghajanian, H.; Haig-Ladewig, L.; Gerton, G. Sorbitol can fuel mouse sperm motility and protein tyrosine phosphorylation via sorbitol dehydrogenase (2009), Biol. Reprod., 80, 124-133.
[Lanaspa 2009] Lanaspa, M.A.; Andres-Hernando, A.; Rivard, C.J.; Dai, Y.; Li, N.; Berl, T. ZAC1 is up-regulated by hypertonicity and decreases sorbitol dehydrogenase expression, allowing accumulation of sorbitol in kidney cells (2009), J. Biol. Chem., 284, 19974-19981.
[Wang 2009] Wang, X.L.; Xu, Y.H.; Peng, C.C.; Fan, R.C.; Gao, X.Q. Ubiquitous distribution and different subcellular localization of sorbitol dehydrogenase in fruit and leaf of apple (2009), J. Exp. Bot., 60, 1025-1034.
[Landau 2010] Landau, Z.; Novotny, M.J.; Preston, G.M.; Wright, K.; Freeman, T.; Dai, H.; Thompson, J.; Oates, P.J.; Calle, R.A. Pharmacokinetics, pharmacodynamics, tolerability, and safety of a novel sorbitol dehydrogenase inhibitor in healthy participants (2010), J. Clin. Pharmacol., 50, 521-530.
[Wulf 2012] Wulf, H.; Mallin, H.; Bornscheuer, U. Protein engineering of a thermostable polyol dehydrogenase (2012), Enzyme Microb. Technol., 51, 217-224.
[Selvaraj 2016] Selvaraj, C.; Krishnasamy, G.; Jagtap, S.; Patel, S.; Dhiman, S.; Kim, T.; Singh, S.; Lee, J. Structural insights into the binding mode of D-sorbitol with sorbitol dehydrogenase using QM-polarized ligand docking and molecular dynamics simulations (2016), Biochem. Eng. J., 114, 244-256.
[Adamczyk 2016] Adamczyk, J.; Deregowska, A.; Skoneczny, M.; Skoneczna, A.; Natkanska, U.; Kwiatkowska, A.; Rawska, E.; Potocki, L.; Kuna, E.; Panek, A.; Lewinska, A.; Wnuk, M. Copy number variations of genes involved in stress responses reflect the redox state and DNA damage in brewing yeasts (2016), Cell Stress Chaperones, 21, 849-864.
[Deregowska 2015] Deregowska, A.; Skoneczny, M.; Adamczyk, J.; Kwiatkowska, A.; Rawska, E.; Skoneczna, A.; Lewinska, A.; Wnuk, M. Genome-wide array-CGH analysis reveals YRF1 gene copy number variation that modulates genetic stability in distillery yeasts (2015), Oncotarget, 6, 30650-30663.
[Periyasamy 2013] Periyasamy, S.; Govindappa, N.; Sreenivas, S.; Sastry, K. Isolation, characterization and evaluation of the Pichia pastoris sorbitol dehydrogenase promoter for expression of heterologous proteins (2013), Protein Expr. Purif., 92, 128-133.
[Cui 2017] Cui, Z.; Zhang, J.; Fan, X.; Zheng, G.; Chang, H.; Wei, W. Highly efficient bioreduction of 2-hydroxyacetophenone to (S)- and (R)-1-phenyl-1,2-ethanediol by two substrate tolerance carbonyl reductases with cofactor regeneration (2017), J. Biotechnol., 243, 1-9 .
[Dong 2019] Dong, F.; Wang, C.; Sun, X.; Bao, Z.; Dong, C.; Sun, C.; Ren, Y.; Liu, S. Sugar metabolic changes in protein expression associated with different light quality combinations in tomato fruit (2019), Plant Growth Regul., 88, 267-282 .